Ommochrome biosynthesis in Drosophila ananassae (Fruit fly)

Class: Pigment biosynthesis

Member: Tryptophan 2,3-dioxygenase, gene v, UniProt B3MQP7, EC 1.13.11.11
  L-tryptophan + O2 = N-formyl-L-kynurenine [RHEA:24536]
  Cofactors: heme
  Evidence for the pathway: by sequence model
